MNXR180251: TR_met46_c_x

Reaction: 2-oxo-3-sulfanylpropanoate (MNXM1214) [side 1] = 2-oxo-3-sulfanylpropanoate (MNXM1214) [side 2]
Mass and charge balanced. Transport between compartments.
Compounds:
- 2-oxo-3-sulfanylpropanoate (MNXM1214; chebi:57678), C3H3O3S, charge -1, SMILES O=C([O-])C(=O)CS

The same reaction in each source database:
- ModelSEED rxn32999 (TR_met46_c_x): Mercaptopyruvate [inside] = Mercaptopyruvate [outside]
